Reaction: 6-oxo-1,4,5,6-tetrahydronicotinate amidohydrolase
KEGG reaction R07984

## Equation
6-Oxo-1,4,5,6-tetrahydronicotinate + 2 H2O <=> 2-Formylglutarate + Ammonia

## Compounds
H2O (C00001, H2O)
Ammonia (C00014, NH3)
6-Oxo-1,4,5,6-tetrahydronicotinate (C04226, C6H7NO3)
2-Formylglutarate (C16159, C6H8O5)

## Substrate-product pairs
6-Oxo-1,4,5,6-tetrahydronicotinate / 2-Formylglutarate (RC01933)

## Pathways
Nicotinate and nicotinamide metabolism (map00760)
Microbial metabolism in diverse environments (map01120)

## Enzymes
enamidase (EC 3.5.2.18)

## Orthologs
enamidase (ena, K15358)

## Cross-references
RHEA: 17212

## References
Alhapel A et al. Molecular and functional analysis of nicotinate catabolism in Eubacterium barkeri. Proc Natl Acad Sci U S A 103:12341-6 (2006) PMID:16894175
